SynGO synapse annotation of Adra2c
Organism: Rattus norvegicus
Type: Gene Ontology causal activity model
Rationale: Pre-embedding immuno-peroxidase labelling for electron microscopy indicates the presence of Alpha2C Adrenergic receptor (Alpha2C-AR) immunoreactivity in dendrites in the nucleus locus coeruleus. Alpha2C-AR immunoreactivity was often associated with plasma membrane regions apposed to astrocytes or presynaptic terminals, and frequently adjacent to postsynaptic densities (Fig. 2B, 3B). However, immunoreactivity was also found at a distance from the PSD at the membrane as well as in the cytoplasm of dendrites and endomembranes. Preabsorption of the antibody with the peptide completely abolishes immunostaining (Fig. 1B).. Experimental description: Four adult male Sprague-Dawley rats (200-250 g; Hill-top Labs, Scottdale, PA) were used in this study.

Annotated activities:
1. activity of Adra2c [electron microscopy, pharmacological assay: PMID 9552127]
   occurs in: postsynaptic density membrane (part of glutamatergic synapse (part of pons)) [PMID 9552127]

Gene products: Adra2c